# ASB1
Organism: Homo sapiens
Identifier: Q9Y576
Protein name: Ankyrin repeat and SOCS box protein 1

Regulation collected from pathway and interaction resources:
1. AR (Androgen receptor) regulates transcription of ASB1 [HTRIdb; PMID 20610535]
2. Binding partners, no direction known: CUL5 [HINT, IntAct, SPIKE; PMID 16325183, 33961781]; RNF7 [HINT, IntAct, SPIKE; PMID 16325183, 33961781]

Intercellular roles and location: intracellular